Relations of Homo sapiens RNU4-60P in Comparative Toxicogenomics Database, through Pathway Commons

RNU4-60P is affected by Glyphosate [PMID 28711546].